Genipin suppresses colorectal cancer cells by inhibiting the Sonic Hedgehog pathway
Genipin suppresses colorectal cancer cells by inhibiting the Sonic Hedgehog pathway. Bo Ram Kim, et al. Oncotarget. 2017 Nov 24;8(60):101952-101964. PMC5731927, Figure 6

Data are expressed as the means of three independent experiments. **P < 0.01, *P < 0.05.

Possible Homo sapiens genes, matched automatically to the figure's text: GLI1, BAX, BCL2
